BCG lipopolysaccharide
Mus musculus, Comparative Toxicogenomics Database, MeSH C042138

BCG lipopolysaccharide results in increased expression of mRNA:
- Marco, Msr1 (PMID 10223745)
